MNXR189531: LPS heptose kinase I (LPS core synthesis)

Reaction: Heptosyl-heptosyl-kdo2-lipidA (MNXM1104340) + ATP (MNXM3) = 3 H(+) (MNXM1) + ADP (MNXM40333) + phospho-heptosyl-heptosyl-Kdo2-lipidA (MNXM75132)
Mass and charge balanced.
Compounds:
- Heptosyl-heptosyl-kdo2-lipidA (MNXM1104340; biggM:hhlipa), C124H222N2O51P2, charge -4, SMILES CCCCCCCCCCCCCC(=O)OC(CCCCCCCCCCC)CC(=O)OC1C(NC(=O)CC(CCCCCCCCCCC)OC(=O)CCCCCCCCCCC)C(OCC2OC(OP(=O)([O-])O)C(NC(=O)CC(O)CCCCCCCCCCC)C(OC(=O)CC(O)CCCCCCCCCCC)C2O)OC(COC2(C(=O)[O-])CC(OC3(C(=O)[O-])CC(O)C(O)C(C(O)CO)O3)C(OC3OC(C(O)CO)C(O)C(OC4OC(C(O)CO)C(O)C(O)C4O)C3O)C(C(O)CO)O2)C1OP(=O)([O-])O
- ATP (MNXM3; chebi:30616), C10H12N5O13P3, charge -4, SMILES NC1=NC=NC2=C1N=CN2[C@@H]1O[C@H](COP(=O)([O-])OP(=O)([O-])OP(=O)([O-])[O-])[C@@H](O)[C@H]1O
- H(+) (MNXM1; mnx:PROTON), H, charge 1, SMILES [H+]
- ADP (MNXM40333; chebi:456216), C10H12N5O10P2, charge -3, SMILES NC1=NC=NC2=C1N=CN2[C@@H]1O[C@H](COP(=O)([O-])OP(=O)([O-])[O-])[C@@H](O)[C@H]1O
- phospho-heptosyl-heptosyl-Kdo2-lipidA (MNXM75132; metacycM:CPD0-2240), C124H219N2O54P3, charge -8, SMILES CCCCCCCCCCCCCC(=O)O[C@H](CCCCCCCCCCC)CC(=O)O[C@@H]1[C@@H](NC(=O)C[C@@H](CCCCCCCCCCC)OC(=O)CCCCCCCCCCC)[C@H](OC[C@H]2O[C@H](OP(=O)([O-])[O-])[C@H](NC(=O)C[C@H](O)CCCCCCCCCCC)[C@@H](OC(=O)C[C@H](O)CCCCCCCCCCC)[C@@H]2O)O[C@H](CO[C@]2(C(=O)[O-])C[C@@H](O[C@]3(C(=O)[O-])C[C@@H](O)[C@@H](O)[C@@H]([C@H](O)CO)O3)[C@@H](O[C@H]3O[C@H]([C@@H](O)CO)[C@@H](O)[C@H](O[C@@H]4O[C@H]([C@H](O)CO)[C@@H](OP(=O)([O-])[O-])[C@H](O)[C@@H]4O)[C@@H]3O)[C@@H]([C@H](O)CO)O2)[C@H]1OP(=O)([O-])[O-]

The same reaction in each source database:
- BiGG HEPK1 (LPS heptose kinase I (LPS core synthesis)): ADP C10H12N5O10P2 + H+ + Phospho-heptosyl-heptosyl-kdo2-lipidA = ATP C10H12N5O13P3 + Heptosyl-heptosyl-kdo2-lipidA
- VMH HEPK1: ATP + heptosyl-heptosyl-kdo2-lipidA => h + ADP + phospho-heptosyl-heptosyl-kdo2-lipidA
